Heme O biosynthesis in Pectobacterium carotovorum subsp. carotovorum (strain PC1)

Class: Porphyrin-containing compound metabolism

Sub-pathway: heme O from protoheme
Step 1 of 1: Protoheme IX farnesyltransferase, gene cyoE (PC1_1039), UniProt C6DB46, EC 2.5.1.141
  heme b + (2E,6E)-farnesyl diphosphate + H2O = Fe(II)-heme o + diphosphate [RHEA:28070]
  Location: Cell inner membrane; Multi-pass membrane protein
  Evidence for the pathway: by sequence model
